Organisms with evidence: Escherichia coli str. K-12 substr. MG1655, Escherichia coli O157:H7, Staphylococcus aureus, Arabidopsis thaliana, Homo sapiens, Synechocystis sp. PCC 6803, Streptococcus mutans, Eimeria tenella, Mycoplasmoides pneumoniae M129, Thermotoga maritima, Saccharomyces cerevisiae, Lactococcus lactis, Methanocaldococcus jannaschii, Spinacia oleracea, Pyrococcus furiosus, Enterococcus faecalis, Lactobacillus delbrueckii subsp. bulgaricus, Methanothermobacter thermautotrophicus str. Delta H, Pyrococcus woesei, Pinus sylvestris, Solanum tuberosum, Ogataea angusta, Heyndrickxia coagulans, [Candida] boidinii, Zea mays, Synechococcus elongatus PCC 7942 = FACHB-805, Hevea brasiliensis, Lactiplantibacillus plantarum, Methylorubrum extorquens AM1, Thermoproteus tenax, Streptococcus sanguinis, Klebsiella pneumoniae
Source: MetaCyc
The source copy stores no step order; order and directions below are inferred from shared metabolites.

Reactions in order:
1. an [HPr protein]-Nπ-phospho-L-histidine + galactitol [out] => galactitol 1-phosphate + an [HPr]-L-histidine (EC 2.7.1.200)
   enzyme: transport of D-galactitol, gene not recorded
2. galactitol 1-phosphate + NAD+ <=> keto-D-tagatose 6-phosphate + NADH + H+ (EC 1.1.1.251)
   enzyme: galactitol-1-phosphate 5-dehydrogenase [Escherichia coli], encoded by gatD (b2091); cofactors: Zn2+; located in cytosol
3. keto-D-tagatose 6-phosphate <=> D-tagatofuranose 6-phosphate (spontaneous)
4. D-tagatofuranose 6-phosphate + ATP => H+ + D-tagatofuranose 1,6-bisphosphate + ADP (EC 2.7.1.144)
   enzyme: tagatose-6-phosphate kinase [Escherichia coli], encoded by pfkB (b1723); located in cytosol
   enzyme: 6-phosphotagatose kinase [Escherichia coli], encoded by pfkA (Z5460)
   enzyme: D-tagatose-6-phosphate kinase [Staphylococcus aureus], encoded by lacC (MW2119); cofactors: Mg2+; activated by K+, ammonium, Rb+, Cs+; inhibited by Na+, Li+
5. D-tagatofuranose 1,6-bisphosphate => glycerone phosphate + D-glyceraldehyde 3-phosphate (EC 4.1.2.40)
   enzyme: tagatose-1,6-bisphosphate aldolase [Escherichia coli], encoded by gatY (b2096) + gatZ (b2095); located in cytosol
   enzyme: tagatose-1,6-bisphosphate aldolase [Escherichia coli], encoded by kbaY (b3137) + kbaZ (b3132); cofactors: Zn2+; located in cytosol
   enzyme: D-tagatose-1,6-diphosphate aldolase [Staphylococcus aureus], encoded by lacD (SA1994); inhibited by sodium tetrahydridoborate
   enzyme: D-tagatose-1,6-bisphosphate aldolase [Escherichia coli], encoded by kbaZ (Z4484) + kbaY (Z4491)
6. β-D-fructose 1,6-bisphosphate + H2O => β-D-fructofuranose 6-phosphate + phosphate (EC 3.1.3.11)
   enzyme: fructose-1,6-bisphosphatase [Arabidopsis thaliana], encoded by FINS1 (At1g43670); located in cytoplasm, nucleus
   enzyme: fructose-1,6-bisphosphatase [Escherichia coli], encoded by fbp (b4232); cofactors: Mg2+; activated by sulfate, citrate, phosphoenolpyruvate; inhibited by β-D-glucose 6-phosphate, β-D-fructose 2,6-bisphosphate (competitive), phosphoenolpyruvate, AMP (noncompetitive); located in cytosol
   enzyme: fructose-1,6-bisphosphatase [Homo sapiens], encoded by FBP1 (P09467), FBP2 (O00757)
   enzyme: fructose 1,6-bisphosphatase [Synechocystis sp. PCC 6803], encoded by slr2094; inhibited by AMP
   enzyme: fructose-1,6-bisphosphatase [Escherichia coli], encoded by glpX (b3925); cofactors: Mn2+; activated by phosphoenolpyruvate; inhibited by phosphate (competitive), ADP, Li+; located in cytosol
   enzyme: fructose 1,6-bisphosphatase [Arabidopsis thaliana], encoded by HCEF1 (At3g54050); located in chloroplast stroma, chloroplast
   enzyme: fructose-1,6-biphosphate phosphatase [Escherichia coli], encoded by phoA (b0383); located in periplasm (sensu Gram-negative Bacteria)
   enzyme: fructose 1,6-bisphosphatase [Escherichia coli], encoded by ybhA (b0766); cofactors: Mg2+; located in cytosol
   enzyme: fructose-1,6-bisphosphatase [Escherichia coli], encoded by yggF (b2930); cofactors: Mn2+; activated by L-dithiothreitol; inhibited by phosphate, Li+, potassium chloride, ATP; located in cytosol
   enzyme: fructose 1,6-bisphosphatase [Synechocystis sp. PCC 6803], encoded by fbp (slr0952)
   follows step 8
7. D-mannitol 1-phosphate + NAD+ <=> H+ + β-D-fructofuranose 6-phosphate + NADH (EC 1.1.1.17)
   enzyme: mannitol-1-phosphate 5-dehydrogenase [Streptococcus mutans], encoded by mtlD (SMU_1182); inhibited by ATP (allosteric), β-D-fructofuranose 6-phosphate
   enzyme: mannitol-1-phosphate 5-dehydrogenase [Escherichia coli], encoded by mtlD (b3600); located in cytosol
   enzyme: mannitol-1-phosphate 5-dehydrogenase [Eimeria tenella], encoded by M1PDH (O96437); inhibited by nitrophenide (irreversible)
   enzyme: mannitol-1-phosphate 5-dehydrogenase [Mycoplasma pneumoniae], encoded by mtlD (MPN_652)
8. ATP + β-D-fructofuranose 6-phosphate => H+ + ADP + β-D-fructose 1,6-bisphosphate (EC 2.7.1.11)
   enzyme: 6-phosphofructose kinase [Escherichia coli], encoded by pfkA (Z5460)
   enzyme: 6-phosphofructokinase, gene not recorded (protein cytosolic 6-phosphofructokinase); inhibited by ATP
   enzyme: 6-phosphofructokinase [Homo sapiens], encoded by PFKP (Q01813), PFKM (P08237), PFKL (P17858); located in cytosol
   enzyme: 6-phosphofructokinase, gene not recorded (protein 6-phosphofructokinase subunit); activated by citrate (allosteric), β-D-fructofuranose 6-phosphate (allosteric); inhibited by 3-phospho-D-glycerate, phosphoenolpyruvate, 2-phospho-D-glycerate, ATP, ADP (competitive), sodium sulfate, ADP (uncompetitive)
   enzyme: phosphofructokinase [Thermotoga maritima], encoded by pfkA (TM_0209)
   enzyme: 6-phosphofructokinase, gene not recorded (protein plastidic 6-phosphofructokinase); activated by phosphate; inhibited by 2-phospho-D-glycerate, 2-phosphoglycolate, phosphoenolpyruvate, 3-phospho-D-glyceroyl phosphate, ADP
   enzyme: 6-phosphofructokinase [Mycoplasma pneumoniae], encoded by pfkA (MPN_302)
   enzyme: 6-phosphofructokinase [Escherichia coli], encoded by pfkA (b3916); cofactors: Mg2+; activated by GDP (allosteric), β-D-fructofuranose 6-phosphate, ADP (allosteric); inhibited by phosphoenolpyruvate (allosteric); located in cytosol
   enzyme: 6-phosphofructokinase, gene not recorded (protein cytosolic 6-phosphofructokinase); inhibited by 3-phospho-D-glyceroyl phosphate, 2-phosphoglycolate, ADP, phosphoenolpyruvate
   enzyme: phosphofructokinase [Saccharomyces cerevisiae], encoded by PFK1 (YGR240C) + PFK2 (YMR205C); located in cytosol, mitochondrial outer membrane, mitochondrion, cytoplasm
   enzyme: 6-phosphofructokinase [Escherichia coli], encoded by pfkB (b1723); cofactors: Mg2+; activated by PTSH-MONOMER (allosteric); inhibited by β-D-fructose 1,6-bisphosphate (competitive), phosphate, ATP (allosteric), K+; located in cytosol
   enzyme: 6-phosphofructokinase, gene not recorded (protein chloroplastic 6-phosphofructokinase); inhibited by ATP, 2-phosphoglycolate, 3-phospho-D-glycerate, 2-phospho-D-glycerate, phosphoenolpyruvate
   enzyme: 6-phosphofructokinase [Lactococcus lactis], encoded by pfkA (P0DOB6)
   follows step 6
9. β-D-fructose 1,6-bisphosphate <=> glycerone phosphate + D-glyceraldehyde 3-phosphate (EC 4.1.2.13)
   enzyme: fructose-1,6-bisphosphate aldolase, gene not recorded (protein cytosolic fructose-bisphosphate aldolase)
   enzyme: D-fructose-1,6-bisphosphate D-glyceraldehyde-3-phosphate-lyase (glycerone-phosphate-forming) [Methanocaldococcus jannaschii], encoded by MJ1585
   enzyme: fructose-1,6-bisphosphate aldolase, gene not recorded (protein fructose-1,6-bisphosphate aldolase subunit); inhibited by D-ribose 5-phosphate (competitive), AMP (competitive), ADP (competitive), ATP
   enzyme: fructose bisphosphate aldolase, gene not recorded (protein fructose bisphosphate aldolase subunit); inhibited by EDTA
   enzyme: fructose-bisphosphate aldolase [Homo sapiens], encoded by ALDOC (P09972), ALDOA (P04075)
   enzyme: fructose-1,6-bisphosphate aldolase [Spinacia oleracea], encoded by FBA2 (P16096); located in chloroplast
   enzyme: fructose-1,6-bisphosphate aldolase, gene not recorded; activated by D-ribose 5-phosphate; inhibited by L-dehydro-ascorbate, phosphoenolpyruvate, D-gluconate 6-phosphate
   enzyme: fructose-bisphosphate aldolase, gene not recorded
   enzyme: fructose bisphosphate aldolase [Escherichia coli], encoded by fbaA (b2925); cofactors: Zn2+; activated by ammonium, K+; inhibited by Ni2+, EDTA; located in cell wall (sensu Gram-negative Bacteria), inner membrane (sensu Gram-negative Bacteria), cytosol
   enzyme: fructose-1,6-bisphosphate aldolase [Methanocaldococcus jannaschii], encoded by aroA' (MJ0400)
   enzyme: fructose-bisphosphate aldolase, gene not recorded; cofactors: Zn2+
   enzyme: fructose-1,6-bisphosphate aldolase [Spinacia oleracea], encoded by FBA1 (P29356); located in cytosol
   enzyme: fructose-bisphosphate aldolase [Escherichia coli], encoded by fbaB (b2097); activated by citrate; inhibited by borohydride (irreversible); located in cytosol
   enzyme: fructose-1,6-bisphosphate aldolase [Pyrococcus furiosus], encoded by fba (PF1956); activated by citrate
   enzyme: D-fructose 1,6-bisphosphate aldolase, gene not recorded (protein fructose-1,6-biphosphate aldolase); inhibited by glycerone phosphate (competitive)
   enzyme: fructose-bisphosphate aldolase [Mycoplasma pneumoniae], encoded by fba (MPN_025)
   enzyme: fructose-bisphosphate aldolase [Homo sapiens], encoded by ALDOB (P05062); located in cytoplasm
   enzyme: fructose-bisphosphate aldolase [Enterococcus faecalis], encoded by fba
   enzyme: fructose-bisphosphate aldolase [Synechocystis sp. PCC 6803], encoded by fbaA (sll0018), fbaB (slr0943)
10. glycerone phosphate <=> D-glyceraldehyde 3-phosphate (EC 5.3.1.1)
   enzyme: triosephosphate isomerase [Lactococcus lactis], encoded by tpiA (LL1134)
   enzyme: D-glyceraldehyde-3-phosphate aldose-ketose-isomerase [Methanocaldococcus jannaschii], encoded by tpiA (MJ1528)
   enzyme: triosephosphate isomerase [Lactobacillus delbrueckii], encoded by tpiA (O32757)
   enzyme: triose phosphate isomerase, gene not recorded (protein cytosolic triose phosphate isomerase); inhibited by β-D-fructose 1,6-bisphosphate, 2-phosphoglycolate, succinate, ATP, citrate, 2-phospho-D-glycerate (competitive), 2,3-diphospho-D-glycerate (competitive), β-D-glucose 6-phosphate, β-D-fructofuranose 6-phosphate, 3-phospho-D-glycerate (competitive), α-D-glucopyranose 1-phosphate, phosphoenolpyruvate (competitive), chloroacetol-phosphate (irreversible)
   enzyme: triosephosphate isomerase [Methanothermobacter thermautotrophicus], encoded by tpiA (MTH_1041)
   enzyme: triosephosphate isomerase [Thermotoga maritima], encoded by pgk (TM_0689); located in cytosol
   enzyme: triosephosphate isomerase [Synechocystis sp. PCC 6803], encoded by tpiA (Q95554)
   enzyme: triosephosphate isomerase [Homo sapiens], encoded by TPI1 (P60174)
   enzyme: triose phosphate isomerase [Pyrococcus woesei], encoded by tpiA (P62003)
   enzyme: triosephosphate isomerase [Mycoplasma pneumoniae], encoded by tpiA (MPN_629)
   enzyme: triosephosphate isomerase, gene not recorded (protein cytosolic triosephosphate isomerase); inhibited by iodoacetate, arsenate (competitive), 2-phosphoglycolate (competitive), copper sulfate, p-hydroxymercuribenzoate
   enzyme: triose-phosphate isomerase [Arabidopsis thaliana], encoded by CTIMC (At3g55440); inhibited by glutathione disulfide
   enzyme: triosephosphate isomerase, gene not recorded (protein plastidic triosephosphate isomerase); inhibited by p-hydroxymercuribenzoate, copper sulfate, iodoacetate, arsenate (competitive), 2-phospho-D-glycerate (competitive)
   enzyme: triose-phosphate isomerase [Escherichia coli], encoded by tpiA (b3919); inhibited by 2-phosphoglycolate (competitive); located in cytosol
   follows step 5
11. D-glyceraldehyde 3-phosphate + phosphate + NAD+ <=> H+ + 3-phospho-D-glyceroyl phosphate + NADH (EC 1.2.1.12)
   enzyme: glyceraldehyde-3-phosphate dehydrogenase [Thermotoga maritima], encoded by gap (TM_0688); inhibited by L-glyceraldehyde 3-phosphate (allosteric), arsenate (allosteric), D-glyceraldehyde 3-phosphate (allosteric); located in cytosol
   enzyme: NAD-dependent glyceraldehyde-3-phosphate dehydrogenase [Pinus sylvestris], encoded by GapCp1 (O65876); located in chloroplast
   enzyme: glyceraldehyde-3-phosphate dehydrogenase [Mycoplasma pneumoniae], encoded by gapA (MPN_430); located in cytosol
   enzyme: glyceraldehyde 3-phosphate dehydrogenase [Arabidopsis thaliana], encoded by GapA-1 (At3g26650)
   enzyme: NAD+-dependent glyceraldehyde-3-phosphate dehydrogenase [Streptococcus mutans], encoded by gapC (Q8DVV3); inhibited by NADH (competitive), β-D-fructose 1,6-bisphosphate (competitive), cyclic-AMP (competitive), AMP (competitive), ADP (competitive), ATP (competitive), phosphoenolpyruvate (noncompetitive)
   enzyme: glyceraldehyde 3-phosphate dehydrogenase [Solanum tuberosum], encoded by GAPC (Q8LK04)
   enzyme: glyceraldehyde-3-phosphate dehydrogenase, gene not recorded (protein GAP)
   enzyme: glyceraldehyde-3-phosphate dehydrogenase [Lactobacillus delbrueckii], encoded by gap (O32755)
   enzyme: glyceraldehyde-3-phosphate dehydrogenase [Escherichia coli], encoded by gapA (b1779); activated by arsenate; inhibited by iodoacetate; located in cytosol
   enzyme: glyceraldehyde 3-phosphate dehydrogenase, gene not recorded (protein glyceraldehyde 3-phosphate dehydrogenase subunit); inhibited by Cu2+, Hg2+, p-chloromercuribenzoate, iodoacetamide
   enzyme: glyceraldehyde-3-phosphate dehydrogenase [Ogataea angusta], encoded by GPD (HPODL_04957)
   enzyme: glyceraldehyde-3-phosphate dehydrogenase [Homo sapiens], encoded by GAPDHS (HSD-35)
   enzyme: NAD-dependent glyceraldehyde-3-phosphate dehydrogenase, gene not recorded; inhibited by NADH (competitive), 2,3-diphospho-D-glycerate (competitive)
   enzyme: glyceraldehyde-3-phosphate dehydrogenase [Homo sapiens], encoded by GAPDH (CDABP0047); located in cytoplasm
   enzyme: glyceraldehyde-3-phosphate dehydrogenase [Bacillus coagulans], encoded by gap
   follows step 5, 9
12. 3-phospho-D-glyceroyl phosphate + ADP <=> 3-phospho-D-glycerate + ATP (EC 2.7.2.3)
   enzyme: phosphoglycerate kinase [Homo sapiens], encoded by PGK2 (P07205); located in cytosol
   enzyme: phosphoglycerate kinase [Escherichia coli], encoded by pgk (b2926); cofactors: Mg2+; located in cytosol
   enzyme: phosphoglycerate kinase [Candida boidinii], encoded by PGK (Q5KTR2)
   enzyme: phosphoglycerate kinase [Thermotoga maritima], encoded by pgk (TM_0689); located in cytosol
   enzyme: 3-phosphoglycerate kinase, gene not recorded (protein cytosolic 3-phosphoglycerate kinase); inhibited by ATP
   enzyme: phosphoglycerate kinase [Mycoplasma pneumoniae], encoded by pgk (MPN_429); located in cytosol
   enzyme: phosphoglycerate kinase [Homo sapiens], encoded by PGK1 (MIG10)
   enzyme: 3-phosphoglycerate kinase [Spinacia oleracea], encoded by PGK1 (P29409); inhibited by ATP; located in chloroplast
   enzyme: phosphoglycerate kinase [Lactobacillus delbrueckii], encoded by pgk (O32756)
   enzyme: phosphoglycerate kinase [Synechocystis sp. PCC 6803], encoded by pgk; located in cytosol
13. 3-phospho-D-glycerate <=> 2-phospho-D-glycerate (EC 5.4.2.12)
   enzyme: 2,3-bisphosphoglycerate-independent phosphoglycerate mutase [Escherichia coli], encoded by gpmM (b3612); cofactors: Mn2+; located in cytosol
   enzyme: 2,3-bisphosphoglycerate-independent phosphoglycerate mutase [Mycoplasma pneumoniae], encoded by pgmI (MPN_628)
   enzyme: phosphoglycerate mutase [Methanothermobacter thermautotrophicus], encoded by apgM1 (MTH_1591), apgM2 (MTH_418)
   enzyme: 2,3-bisphosphoglycerate-independent phosphoglycerate mutase [Methanocaldococcus jannaschii], encoded by apgM1 (MJ1612); activated by Mg2+ (allosteric)
   enzyme: 2,3-bisphosphoglycerate-dependent phosphoglycerate mutase [Zea mays], encoded by PGAM-i (P30792); located in cytosol
   enzyme: phosphoglycerate mutase [Synechococcus elongatus], encoded by pgam1 (Q31R02)
   enzyme: 2,3-bisphosphoglycerate-independent phosphoglycerate mutase [Pyrococcus furiosus], encoded by pgm
14. 3-phospho-D-glycerate <=> 2-phospho-D-glycerate (EC 5.4.2.11)
   enzyme: 2,3-bisphosphoglycerate-dependent phosphoglycerate mutase [Saccharomyces cerevisiae], encoded by GPM1 (YKL152C); cofactors: 2,3-diphospho-D-glycerate
   enzyme: 2,3-bisphosphoglycerate-dependent phosphoglycerate mutase [Homo sapiens], encoded by BPGM (P07738), PGAM2 (P15259); cofactors: 2,3-diphospho-D-glycerate
   enzyme: 2,3-bisphosphoglycerate-dependent phosphoglycerate mutase [Homo sapiens], encoded by PGAM1 (CDABP0006); cofactors: 2,3-diphospho-D-glycerate; located in cytosol
   enzyme: phosphoglycerate mutase [Escherichia coli], encoded by gpmA (b0755); cofactors: 2,3-diphospho-D-glycerate; inhibited by vanadate, phosphate, K+; located in cytosol
   enzyme: 2,3-bisphosphoglycerate-dependent phosphoglycerate mutase [Thermotoga maritima], encoded by apgM (TM_1774); cofactors: 2,3-diphospho-D-glycerate
   follows step 12
15. 2-phospho-D-glycerate <=> phosphoenolpyruvate + H2O (EC 4.2.1.11)
   enzyme: phosphoglycerate enolase [Homo sapiens], encoded by ENO2 (P09104), ENO3 (P13929), ENO1 (P06733); located in cytosol
   enzyme: enolase [Pyrococcus furiosus], encoded by eno (PF0215); cofactors: Mn2+, Mg2+; inhibited by citrate (competitive), D-threo-isocitrate
   enzyme: enolase [Saccharomyces cerevisiae], encoded by ENO2 (YHR174W)
   enzyme: enolase, gene not recorded (protein cytosolic enolase); activated by Mg2+; inhibited by diphosphate (competitive), Ni2+ (competitive), 2-phosphoglycolate (competitive), fluoride, Ca2+ (noncompetitive)
   enzyme: enolase, gene not recorded (protein Eno); cofactors: Mg2+; inhibited by phosphate (competitive), fluoride (competitive)
   enzyme: enolase [Hevea brasiliensis], encoded by ENO1 (Q9LEJ0)
   enzyme: enolase [Synechococcus elongatus], encoded by eno (Synpcc7942_0639)
   enzyme: enolase, gene not recorded
   enzyme: phosphopyruvate hydratase [Methanothermobacter thermautotrophicus], encoded by eno (MTH_43)
   enzyme: enolase [Escherichia coli], encoded by eno (b2779); cofactors: Mg2+; inhibited by fluoride; located in cytosol, extracellular space, cytoskeleton
   enzyme: enolase [Streptococcus mutans], encoded by eno (SMU_1247); activated by Mg2+ (allosteric); inhibited by fluoride (competitive), fluoride (noncompetitive), acidulated phosphate fluoride (competitive)
   enzyme: enolase [Mycoplasma pneumoniae], encoded by eno (MPN_606)
   enzyme: enolase [Lactobacillus plantarum], encoded by eno (Q5NJY7)
   enzyme: enolase [Arabidopsis thaliana], encoded by LOC2 (At2g36530); located in cytoplasm
   enzyme: enolase, gene not recorded (protein plastidic enolase); activated by Mg2+; inhibited by Ca2+ (competitive), 2-phosphoglycolate (competitive), diphosphate (competitive), fluoride, Ni2+ (competitive)
   enzyme: enolase [Thermotoga maritima], encoded by eno; located in cytosol
   enzyme: enolase [Methylobacterium extorquens], encoded by eno
   follows step 13
16. H+ + phosphoenolpyruvate + ADP => pyruvate + ATP (EC 2.7.1.40)
   enzyme: pyruvate kinase, gene not recorded (protein pyruvate kinase α subunit + pyruvate kinase β subunit); cofactors: K+, Mg2+; activated by D-gluconate 6-phosphate (allosteric); inhibited by oxalate, 2-oxoglutarate, citrate
   enzyme: pyruvate kinase, gene not recorded (protein pyruvate kinase subunit); activated by Co2+ (allosteric), Mn2+ (allosteric), Mg2+ (allosteric), phosphoenolpyruvate (allosteric)
   enzyme: pyruvate kinase, gene not recorded (protein pyruvate kinase subunit); cofactors: K+, Mg2+; inhibited by β-D-fructose 1,6-bisphosphate, L-glutamate (allosteric), ATP (allosteric)
   enzyme: pyruvate kinase [Escherichia coli], encoded by pykF (b1676); cofactors: K+, Mg2+; activated by Ca2+, β-D-fructose 1,6-bisphosphate (allosteric), PTSH-MONOMER (allosteric); inhibited by ATP, Ca2+, GTP, succinyl-CoA; located in cytosol
   enzyme: pyruvate kinase [Synechococcus elongatus], encoded by pyk (Q31S39)
   enzyme: pyruvate kinase, gene not recorded (protein pyruvate kinase subunit); activated by Mg2+ (allosteric), Mn2+ (allosteric), β-D-fructose 1,6-bisphosphate (allosteric), ammonium (allosteric), K+ (allosteric); inhibited by phosphate (allosteric)
   enzyme: pyruvate kinase [Lactococcus lactis], encoded by pyk (LL1332); cofactors: Mg2+; activated by β-D-fructose 1,6-bisphosphate (allosteric)
   enzyme: pyruvate kinase [Homo sapiens], encoded by PKLR (P30613)
   enzyme: pyruvate kinase, gene not recorded; cofactors: K+, Mg2+; activated by L-aspartate (allosteric); inhibited by L-glutamate (allosteric), rutin, oxalate, quercetin
   enzyme: pyruvate kinase [Escherichia coli], encoded by pykA (b1854); cofactors: K+, Mg2+; activated by D-ribose 5-phosphate, AMP (allosteric), D-glucose 6-phosphate; inhibited by phosphate (noncompetitive); located in cytosol
   enzyme: pyruvate kinase [Thermotoga maritima], encoded by pyk (TM_0208)
   enzyme: pyruvate kinase, gene not recorded (protein pyruvate kinase subunit); cofactors: K+, Mg2+; activated by L-aspartate, CMP (allosteric), GMP, AMP, phosphate, L-tryptophan, GDP, 3-phospho-D-glycerate, UDP (allosteric); inhibited by oxalate (competitive), ATP (competitive), fumarate, ATP (noncompetitive), oxalate (noncompetitive), Ni2+, Ca2+, citrate
   enzyme: pyruvate kinase [Homo sapiens], encoded by PKM2 (P14618); located in cytosol
   enzyme: pyruvate kinase, gene not recorded
   enzyme: pyruvate kinase, gene not recorded; cofactors: Mn2+, Mg2+; activated by glucose-1,6-bisphosphate, β-D-fructose 1,6-bisphosphate, cyclic-AMP; inhibited by ADP, ATP, L-alanine (allosteric), Ca2+
   enzyme: pyruvate kinase [Thermoproteus tenax], encoded by pyk
   enzyme: pyruvate kinase [Pyrococcus furiosus], encoded by PF1188
   enzyme: pyruvate kinase [Streptococcus sanguinis], encoded by pykF
17. 2 H+ + phosphate + phosphoenolpyruvate + AMP <=> H2O + pyruvate + ATP (EC 2.7.9.2)
   enzyme: phosphoenolpyruvate synthetase [Escherichia coli], encoded by ppsA (b1702); cofactors: Mg2+; inhibited by 2-oxoglutarate, oxalate, fluoride, phosphoenolpyruvate, oxaloacetate, AMP, ADP, p-hydroxymercuribenzoate; located in cytosol
   enzyme: phosphoenolpyruvate synthetase [Pyrococcus furiosus], encoded by ppsA (PF0043); cofactors: Ca2+
   enzyme: pyruvate, water dikinase, gene not recorded (protein pyruvate, water dikinase monomer)
   follows step 15
18. D-sorbitol 6-phosphate + NAD+ <=> keto-D-fructose 6-phosphate + NADH + H+ (EC 1.1.1.140)
   enzyme: sorbitol-6-phosphate 2-dehydrogenase, gene not recorded
   enzyme: sorbitol-6-phosphate 2-dehydrogenase [Escherichia coli], encoded by srlD (b2705); inhibited by N-ethylmaleimide, D-mannopyranose 6-phosphate, 5-phospho-D-arabinonate, 5-phospho-D-arabinonohydroxamate, diethylpyrocarbonate; located in cytosol
   enzyme: sorbitol-6-phosphate 2-dehydrogenase [Streptococcus mutans], encoded by srlD (Q9X671)
   enzyme: sorbitol-6-phosphate 2-dehydrogenase [Klebsiella pneumoniae], encoded by sorD; located in cytosol

Genes (79): gatD, pfkB, pfkA, lacC, gatY, gatZ, kbaY, kbaZ, lacD, FINS1, fbp, FBP1, slr2094, FBP2, glpX, HCEF1, phoA, ybhA, yggF, mtlD, M1PDH, PFKP, PFKM, PFK1, PFK2, PFKL, MJ1585, ALDOC, FBA2, ALDOA, fbaA, aroA', FBA1, fbaB, fba, ALDOB, tpiA, pgk, TPI1, CTIMC, gap, GapCp1, gapA, GapA-1, gapC, GAPC, GPD, GAPDHS, GAPDH, PGK2, PGK, PGK1, gpmM, pgmI, apgM1, PGAM-i, apgM2, pgam1, pgm, GPM1, BPGM, PGAM1, gpmA, apgM, PGAM2, ENO2, eno, ENO1, ENO3, LOC2, pykF, pyk, PKLR, pykA, PKM2, PF1188, ppsA, srlD, sorD

This is the pathway superpathway of hexitol degradation (bacteria)

Identifier: HEXITOLDEGSUPER-PWY
Pathway class: Alditol Degradation
Sub-pathways: glycolysis II (from fructose 6-phosphate); galactitol degradation; D-sorbitol degradation II; mannitol degradation I
Expected taxonomic range: Rhodophyta; Bacteria
Key reactions: galactitol-1-phosphate 5-dehydrogenase
